Text mining of the figure suggests these Homo sapiens genes: PER2, OPN4, OPN5, DDR1
Text mining of the figure suggests these Mus musculus genes: Per2, da, Opn4, Opn5, Ddr1

Caption: There are similarities and significant differences in light and dopamine mediated phase regulation of the retinal clock in Xenopus leavis driving melatonin release and that in mice driving PER2∷luc expression. A. In Xenopus dopamine acting at D2-like receptors suppresses cAMP and increases PER2 expression in a pathway leading to both phase advances and phase delays. However, there is a dopamine and cAMP independent pathway through which light directly increases PER2 phase shifts the clock. B. In mice dopamine acting at D1 receptors (DRD1) phase shifts the clock. In addition, dopamine mediates the phasing effect of light as DRD1 antagonists block the phasing effect of light. There is evidence that retrograde signaling through melanopsin (OPN4) in ipRGCs modulates the effects of light on dopamine release from amacrine cells. However, OPN4 is not required for light induced phasing of the PER2∷luc rhythm and neuropsin (OPN5), also in a set retinal ganglion cells, is required. Current data imply that retrograde signaling from ipRGCs phase shift the clock through a pathway involving dopamine but it is unclear whether OPN5 is in a class of cells that is distinct from those expressing OPN4.
Paper: The Retina and other Light Sensitive Ocular Clocks. Joseph C. Besharse, et al. J Biol Rhythms. ;31(3):223-243. PMC5479307, F4
Pathway figure: There are similarities and significant differences in light and dopamine mediated phase regulation of the retinal clock in Xenopus leavis driving melatonin release and that in mice driving PER2∷luc expression
